MNXR170249: hypoxia-inducible factor-asparagine dioxygenase

Reaction: L-asparaginyl-[hypoxia-inducible factor alpha subunit] (MNXM1090754) + 2-oxoglutarate (MNXM1368744) + O2 (MNXM735438) = (3S)-3-hydroxy-L-asparaginyl-[hypoxia-inducible factor alpha subunit] (MNXM1090755) + CO2 (MNXM13) + succinate (MNXM25)
Not balanced or not checked.
EC numbers: 1.14.11.30 (hypoxia-inducible factor-asparagine dioxygenase)

The same reaction in each source database:
- Rhea 54268: L-asparaginyl-[hypoxia-inducible factor alpha subunit] + 2-oxoglutarate + O2 = (3S)-3-hydroxy-L-asparaginyl-[hypoxia-inducible factor alpha subunit] + succinate + CO2
